odhAB
Bacillus subtilis 168, DBTBS 4.1

Genes
Genes Synonyms Direction Genome position Function COG ID
odhA citK - 2108774..2111608 COG0567C
odhB citM - 2107505..2108758 COG0508C

Operon evidence: Northern blotting (4.3 kb transcript)
Reference: Condon C, et al. (2002), Genbank M27141

Promoters

Binding factor Regulation Location Absolute position Binding seq.(cis-element) Experimental evidence
SigA Promoter -48:+16 2111707..2111770 TTTTTTACTATTTTGTGAACAATCAAGGTAGAATCAAATTGCAAACAGTGGTAAAATATCGTTG Resnekov O, et al. (1992): PE

Terminator

Terminator sequence Absolute position Position from stop codon Free energy [kcal/mol] Downstream of
AAAAAGGGTACATCACGATAAAGTGATGTACCCTTTTTGATGCATATT
     >>>>>>>>>>>      <<<<<<<<<<<
2107470..2107497
8..35
-21.3
odhB
